Relations between molecules in a Homo sapiens pathway from KEGG.
Pathway Commons derived these pairs by rule from the database's reactions. Any PMIDs belong to those reactions, and may not test the pair.

ADO catalyses a step that precedes the step catalysed by CSAD, GAD1, GAD2.
BAAT catalyses a step that precedes the step catalysed by GGT5.
Each of CSAD, GAD1, GAD2 catalyses a step that precedes the step catalysed by ADO.
Each of coenzyme A, choloyl-CoA, taurocholic acid is consumed under control of BAAT.
taurine is consumed under control of BAAT [PMID 10884298, 11980911]; GGT5.
3-sulfino-L-alanine is consumed under control of CSAD, GAD1, GAD2.
hypotaurine is consumed under control of ADO, CSAD, GAD1, GAD2.
cysteamine is consumed under control of ADO.
Each of coenzyme A, taurocholic acid is used to produce choloyl-CoA, taurine.
choloyl-CoA is used to produce coenzyme A, taurocholic acid.
taurine is used to produce coenzyme A, glutaurine, peptide, taurocholic acid.
Each of 3-sulfino-L-alanine, cysteamine is used to produce hypotaurine.
hypotaurine is used to produce 3-sulfino-L-alanine, cysteamine.
ADO controls production of cysteamine, hypotaurine.
BAAT controls production of choloyl-CoA, coenzyme A, taurocholic acid; taurine [PMID 10884298, 11980911].
Each of CSAD, GAD1, GAD2 controls production of 3-sulfino-L-alanine, hypotaurine.
GGT5 controls production of glutaurine, peptide.
coenzyme A reacts with taurocholic acid.
choloyl-CoA reacts with taurine.
carbon dioxide reacts with hypotaurine.

Genes (6): ADO, BAAT, CSAD, GAD1, GAD2, GGT5
Small molecules (10): 3-sulfino-L-alanine; carbon dioxide; choloyl-CoA; coenzyme A; cysteamine; glutaurine; hypotaurine; peptide; taurine; taurocholic acid

Pathway: Taurine and hypotaurine metabolism
Linked maps: Cyanoamino acid metabolism; Cysteine and methionine metabolism; Glutathione metabolism